Organism: Ectopseudomonas mendocina (strain ymp) (Pseudomonas mendocina)

Sub-pathway: N-acetyl-alpha-D-glucosamine 1-phosphate from alpha-D-glucosamine 6-phosphate (route II)
Step 2 of 2: Bifunctional protein GlmU, gene glmU (Pmen_4605), UniProt A4Y185, EC 2.7.7.23, 2.3.1.157
  alpha-D-glucosamine 1-phosphate + acetyl-CoA = N-acetyl-alpha-D-glucosamine 1-phosphate + CoA + H(+) [RHEA:13725]
  N-acetyl-alpha-D-glucosamine 1-phosphate + UTP + H(+) = UDP-N-acetyl-alpha-D-glucosamine + diphosphate [RHEA:13509]
  Cofactors: Mg(2+)
  Location: Cytoplasm
  Function: Catalyzes the last two sequential reactions in the de novo biosynthetic pathway for UDP-N-acetylglucosamine (UDP-GlcNAc). The C-terminal domain catalyzes the transfer of acetyl group from acetyl coenzyme A to glucosamine-1-phosphate (GlcN-1-P) to produce N-acetylglucosamine-1-phosphate (GlcNAc-1-P), which is converted into UDP-GlcNAc by the transfer of uridine 5-monophosphate (from uridine 5-triphosphate), a reaction catalyzed by the N-terminal domain.
  Evidence for the pathway: by sequence model

Sub-pathway: UDP-N-acetyl-alpha-D-glucosamine from N-acetyl-alpha-D-glucosamine 1-phosphate
Step 1 of 1: Bifunctional protein GlmU, gene glmU (Pmen_4605), UniProt A4Y185, EC 2.7.7.23, 2.3.1.157
  alpha-D-glucosamine 1-phosphate + acetyl-CoA = N-acetyl-alpha-D-glucosamine 1-phosphate + CoA + H(+) [RHEA:13725]
  N-acetyl-alpha-D-glucosamine 1-phosphate + UTP + H(+) = UDP-N-acetyl-alpha-D-glucosamine + diphosphate [RHEA:13509]
  Cofactors: Mg(2+)
  Location: Cytoplasm
  Function: Catalyzes the last two sequential reactions in the de novo biosynthetic pathway for UDP-N-acetylglucosamine (UDP-GlcNAc). The C-terminal domain catalyzes the transfer of acetyl group from acetyl coenzyme A to glucosamine-1-phosphate (GlcN-1-P) to produce N-acetylglucosamine-1-phosphate (GlcNAc-1-P), which is converted into UDP-GlcNAc by the transfer of uridine 5-monophosphate (from uridine 5-triphosphate), a reaction catalyzed by the N-terminal domain.
  Evidence for the pathway: by sequence model

Pathway: UDP-N-acetyl-alpha-D-glucosamine biosynthesis (nucleotide-sugar biosynthesis) in Ectopseudomonas mendocina (strain ymp) (Pseudomonas mendocina).
